Lipa mouse PMID:27354281
Organism: Mus musculus
Type: Gene Ontology causal activity model

Activities:
1. activity of Lipa [mutant phenotype: PMID 27354281]
   is causally upstream of or within retinyl-palmitate esterase activity [mutant phenotype: PMID 27354281]
2. activity of Lipa [mutant phenotype: PMID 27354281]
   is causally upstream of or within multicellular organismal-level chemical homeostasis [mutant phenotype: PMID 27354281]
3. activity of Lipa [mutant phenotype: PMID 27354281]
   is causally upstream of or within vitamin A metabolic process [mutant phenotype: PMID 27354281]
4. activity of Lipa [mutant phenotype: PMID 27354281]
   is causally upstream of or within retinoid metabolic process [mutant phenotype: PMID 27354281]

Gene products: Lipa